Saponins from Panax japonicus ameliorate age-related renal fibrosis by inhibition of inflammation mediated by NFKB and TGFB1/Smad signaling and suppression of oxidative stress via activation of Nrf2-ARE signaling
Saponins from Panax japonicus ameliorate age-related renal fibrosis by inhibition of inflammation mediated by NF-κB and TGF-β1/Smad signaling and suppression of oxidative stress via activation of Nrf2-ARE signaling. Yan Gao, et al. J Ginseng Res. 2021 May;45(3):408-419. PMC8134850, F7

Schematic illustration for summary of the regulatory effects of SPJs on TGF-β1/Smad signaling, NF-κB signaling and Nrf2-ARE signaling pathway. (+): positive effect, (−): negative effect.

Candidate Homo sapiens genes, from OCR of the figure and alias matching: SMAD4, SMAD2, SMAD3, MMP2, MMP9, TIMP1, TIMP2, TNF, NQO1, CAT, KEAP1
